Kinetic measurements of one enzymatic reaction
Saccharomyces cerevisiae: ferroxidase (EC 1.16.3.1), FET3 (P38993). Source: Purification and characterization of Fet3 protein, a yeast homologue of ceruloplasmin (PMID 9162052).
  forward direction; pH 5, 22 °C; Km(1,2-Diaminobenzene) 0.00415 M

Reaction: H+ + O2 + 1,2-Diaminobenzene <-> Unknown + H2O (SABIO-RK)